Rilpivirine Mechanism of Action (PW124609)

Organism: Homo sapiens
Category: Drug Action

Summary
Rilpivirine is an oral non- nucleoside reverse transcriptase inhibitor used to treat HIV-1. When HIV infects a cell, the virus first binds and fuses with the cell, releasing its nucleocapsid containing its RNA and reverse transcriptase into the cytosol of the cell. The reverse transcriptase converts the viral RNA into viral DNA. The viral DNA goes through the process of transcription and translation to produce viral proteins. These viral proteins are assembled and new HIV viruses buds from the cell. Nevirapine enters the cell through the solute carrier family 22 member 1 transporter and binds to and inhibits reverse transcriptase, preventing the formation of viral DNA from viral RNA. Since less viral DNA is formed, less of this DNA is available in the nucleus to undergo transcription and translation, consequently, less viral proteins are formed. This reduces the formation of new viruses since there are fewer viral proteins. Rilpivirine is only effective against HIV-1, and not against HIV-2. Signs and symptoms of HIV such as Chronic fatigue, rapid weight loss, nausea, vomiting, coughing and shortness of breath, recurring fever/chills, rashes/ sores may be relieved from taking rilpivirine. The internal conformational flexibility of rilpivirine and the plasticity of the binding site causes this drug to have high potency and reduces the chance of resistance compared to other NNRTI's. Side effects of nevirapine include rash, nausea, fever, fatigue, headache, stevens-johnson syndrome, liver injury, jaundice, joint ache, edema and blisters.

Proteins
Solute carrier family 22 member 1 (SLC22A1, O15245)

Compounds and other labels in the diagram
Inhibition; Protein; Reverse Transcriptase; Rilpivirine